D-alanine biosynthesis in Streptomyces coelicolor (strain ATCC BAA-471 / A3(2) / M145)

Class: Amino-acid biosynthesis

Sub-pathway: D-alanine from L-alanine
Step 1 of 1: Alanine racemase, gene alr (SCO4745), UniProt O86786, EC 5.1.1.1
  L-alanine = D-alanine [RHEA:20249]
  Cofactors: pyridoxal 5'-phosphate
  Function: Catalyzes the interconversion of L-alanine and D-alanine. May also act on other amino acids.
  Evidence for the pathway: by sequence model
